Relations of Homo sapiens GSTM3 in HumanCyc, through Pathway Commons
The pairs below are inferred automatically from reactions and complexes. Any citations are for those, not for the pair itself.

GSTM3 catalyses a step that follows the step catalysed by ESD [PMID 4436331]; ETHE1 [PMID 19136963, 23144459]; GSR [PMID 923580, 947404, 1569062, 4448168, 8182750, 8203914 and 20 more]; GSS [PMID 7646467, 8182750, 8203914, 8331657, 8431482, 9551553 and 17 more]; HAGH; N6AMT1 [PMID 21193388]; TRMT112 [PMID 21193388]; TST [PMID 25225291].
GSTM3 catalyses a step that precedes the step catalysed by CLCN6; SLC4A10; SLC4A8 [PMID 11133997].
GSTM3 controls consumption of 1-chloro-2,4-dinitrobenzene [PMID 3169012, 8182750, 8203914, 8331657, 8431482, 9545290 and 18 more].
GSTM3 controls production of S-(2,4-dinitrophenyl)glutathione(1-) [PMID 8182750, 8203914, 8331657, 8431482, 9551553, 9839448 and 15 more]; chloride.